TRPM3 (transient receptor potential cation channel, subfamily M, member 3)
Signalling relations curated in SPIKE. Organism: Homo sapiens.

- Upstream: ATM regulates (effect not stated) TRPM3 by phosphorylation. Shelly